# Calcitriol
Organism: Mus musculus

Receptors in cell-cell communication lists:
- Vdr (Vitamin D3 receptor): listed by MEBOCOST; metabolite nuclear receptor; PMID 29657326, 15077124, 20303786, 28008815, 9211344, 8574944, 9211349, 19667157, 16061850, 10079704, 17629157, 15225804, 21337382, 19371337, 21647319, 16048257, 29367669, 22276021, 29113124, 24597598, 27530414, 12899526, 9144338, 20798257, 12465754, 18290711, 33348854, 33354999, 26000306, 15861036, 12753260, 10633458, 16886687, 17489022, 19034868, 19705334, 25614680, 33211721, 22213328, 8147918, 24060611, 7552094, 20592360, 22720752